Organism: Gibberella zeae (strain ATCC MYA-4620 / CBS 123657 / FGSC 9075 / NRRL 31084 / PH-1) (Wheat head blight fungus) (Fusarium graminearum)

Member: Ceramide glucosyltransferase, gene GCS1, UniProt I1RPI4, EC 2.4.1.80
  an N-acylsphing-4-enine + UDP-alpha-D-glucose = a beta-D-glucosyl-(1<->1')-N-acylsphing-4-enine + UDP + H(+) [RHEA:12088] PMID:17908205
  Location: Golgi apparatus membrane; Multi-pass membrane protein
  Function: Catalyzes the final step in the biosynthesis of the membrane lipid glucosylceramide (GluCer), the transfer of glucose to ceramide (Probable). Glucosylceramides play important roles in growth, differentiation and pathogenicity. Contribution to fungal pathogenesis is host-dependent (PubMed:17908205).
  Evidence for the pathway: curator inference (PMID:17908205)
Member: Sphingolipid C9-methyltransferase 1, gene MT1, UniProt I1RJD6, EC 2.1.1.317
  a (4E,8E)-4-sphinga-4,8-dienine ceramide + S-adenosyl-L-methionine = a 9-methyl-(4E,8E)-sphinga-4,8-dienine ceramide + S-adenosyl-L-homocysteine + H(+) [RHEA:46804] PMID:19028992
  Location: Membrane; Multi-pass membrane protein
  Function: Catalyzes methylation of the sphingoid base component of glucosylceramides (GluCers) at the C9-position. Sphingolipid C9-methylation requires 4,8-desaturated ceramides as substrates. Glucosylceramides play important roles in the growth, differentiation and pathogenicity. The methyl group at the C9-position distinguishes fungal glucosylceramides from those of plants and animals, and may thus play a role in host-pathogen interactions enabling the host to recognize the fungal attack and initiate specific defense responses. However, C-9 methylation of GlcCers is not essential for the sensitivity of F.graminearum to plant defensins MsDef1 and RsAFP2.
  Evidence for the pathway: curator inference (PMID:19028992)
Member: Sphingolipid C9-methyltransferase 2, gene MT2, UniProt I1RNL0, EC 2.1.1.317
  a (4E,8E)-4-sphinga-4,8-dienine ceramide + S-adenosyl-L-methionine = a 9-methyl-(4E,8E)-sphinga-4,8-dienine ceramide + S-adenosyl-L-homocysteine + H(+) [RHEA:46804] PMID:19028992
  Location: Membrane; Multi-pass membrane protein
  Function: Catalyzes methylation of the sphingoid base component of glucosylceramides (GluCers) at the C9-position. Sphingolipid C9-methylation requires 4,8-desaturated ceramides as substrates. Glucosylceramides play important roles in growth, differentiation and pathogenicity. The methyl group at the C9-position distinguishes fungal glucosylceramides from those of plants and animals and may thus play a role in host-pathogen interactions enabling the host to recognize the fungal attack and initiate specific defense responses. However, C-9 methylation of GlcCers is not essential for the sensitivity of F.graminearum to plant defensins MsDef1 and RsAFP2.
  Evidence for the pathway: curator inference (PMID:19028992)

Pathway: sphingolipid metabolism (lipid metabolism) in Gibberella zeae (strain ATCC MYA-4620 / CBS 123657 / FGSC 9075 / NRRL 31084 / PH-1) (Wheat head blight fungus) (Fusarium graminearum).
